# 7(1)-hydroxychlorophyllide-a:NADP+ oxidoreductase
KEGG reaction R08915

[Equation]
7(1)-Hydroxychlorophyllide a + NADP+ <=> Chlorophyllide b + NADPH + H+

[Compounds]
NADPH (C00005, C21H30N7O17P3)
NADP+ (C00006, C21H29N7O17P3)
H+ (C00080, H)
7(1)-Hydroxychlorophyllide a (C16540, C35H34MgN4O6)
Chlorophyllide b (C16541, C35H32MgN4O6)

[Substrate-product pairs]
NADPH / NADP+ (RC00001)
7(1)-Hydroxychlorophyllide a / Chlorophyllide b (RC00116)

[Pathways]
Porphyrin metabolism (map00860)
Metabolic pathways (map01100)
Biosynthesis of secondary metabolites (map01110)

[Enzymes]
chlorophyll(ide) b reductase (EC 1.1.1.294)

[Orthologs]
chlorophyll(ide) b reductase (NOL, NYC1, K13606): Arabidopsis NYC1, NOL

[Comment]
NAD+ (less effective, see R08914)

[Cross-references]
RHEA: 24775
